Organism: Mus musculus
Source: miRTarBase
Content: experimentally tested microRNA to target interactions; genes are those of the organism named

Weak evidence from HITS-CLIP聽, PMID 24038734 (1):
Tpgs2

microRNA: hsa-miR-584-5p
